[S,S]-EDDS biosynthetic gene cluster from Amycolatopsis japonica (MIBiG BGC0002566)

Organism: Amycolatopsis japonica (NCBI taxon 208439)
Biosynthetic class: other
Locus: CP008953.1, positions 1688656-1693410. Evidence linking the locus to the compound: Enzymatic assays
Annotation: completeness unknown, quality questionable.

Compounds
[S,S]-EDDS

Genes, in cluster order
ocd (AJAP_08425, AIG74588.1; 327 aa, + strand): ornithine cyclodeaminase. predicted role: biosynthetic, additional
AJAP_08430 (AIG74589.1; 448 aa, + strand): Hypothetical protein. predicted role: biosynthetic, additional; domains Orn_Arg_deC_N
AJAP_08435 (AIG74590.1; 352 aa, + strand): cystathionine beta-synthase. predicted role: biosynthetic, additional
AJAP_08440 (AIG74591.1; 460 aa, + strand): Conserved putative membrane protein. predicted role: transport

References: PMID 26636770, doi:10.1111/1462-2920.13159